Glabrol exerts toxic effects through the activation of the AP-1 signaling pathway
Glabrol—an impurity in licorice extract—causes toxicity in muscle, bone, and immune tissues through activation of the AP-1 signaling pathway. Chenyang Jiang, et al. Front Pharmacol. 2026 Mar 27;17(NA). PMC13066261, F6

Glabrol exerts toxic effects through the activation of the AP-1 signaling pathway. Schematic representation of the mechanism by which Glabrol induces inflammation and musculoskeletal toxicity via the AP-1 signaling pathway

Candidate Homo sapiens genes, from OCR of the figure and alias matching: CYP2R1, CYP24A1, CYP27B1, NSDHL, SOAT2, TM7SF2, DHCR7, FDFT1
Candidate Mus musculus genes, from OCR of the figure and alias matching: Cyp2r1, Cyp24a1, Cyp27b1, Nsdhl, Soat2, Tm7sf2, Dhcr7, Cyp51, Fdft1, Mmp16, Mmp24, Mmp9
